MNXR186483: reaction in the MetaNetX namespace

Reaction: C32-carboxyphthiodiolenone (MNXM164630) + ACP (MNXM740696) = O-(S-C32-carboxyphthiodiolenoneylpantetheine-4'-phosphoryl)-L-serine residue (MNXM164631) + H2O (WATER)
Not balanced or not checked.

The same reaction in each source database:
- ModelSEED rxn45753: H2O + C32-carboxyphthiodiolenone-PpsAE = H+ + ACP + (4E,9R,11R)-9,11-dihydroxy-2,4-dimethyl-3-oxotriacont-4-enoate
